Reaction: phosphinomethylisomalate (MNXM12659) = CO2 (MNXM13) + Deamino-alpha-keto-demethylphosphinothricin (MNXM7259)
Not balanced or not checked.

The same reaction in each source database:
- ModelSEED: phosphinomethylisomalate = CO2 + H+ + 4-(Hydroxyphosphinyl)-2-oxobutyric acid

Names: RXN-10831.c

Source identifiers: ModelSEED rxn21144
MetaNetX MNXR175841
